Organism: Homo sapiens

Regulation collected from pathway and interaction resources:
- Binding partners, no direction known: ZNF212 [HuRI, IntAct; PMID 25416956]; ZNF398 [HINT, HuRI, IntAct; PMID 33961781, 25416956]

Intercellular roles and location: intracellular

Target: ZNF783
Identifier: Q6ZMS7
Protein name: Zinc finger protein 783